Pathway figure: Molecular pathways involved in the synergistic apoptotic effect of quercetin and doxorubicin in MG-63 osteosarcoma cells
Paper: PI3K/Akt1 Pathway Suppression by Quercetin–Doxorubicin Combination in Osteosarcoma Cell Line (MG-63 Cells). Mehmet Uğur Karabat, et al. Medicina (Kaunas). 2025 Aug;61(8). PMC12387616, F1

Caption: Schematic representation of the molecular pathways involved in the synergistic apoptotic effect of quercetin and doxorubicin in MG-63 osteosarcoma cells. This diagram illustrates how Q and Dox collaboratively induce oxidative stress and mitochondrial-mediated apoptosis. Quercetin increases intracellular ROS, leading to mitochondrial dysfunction and cytochrome c release. This promotes apoptosome formation through Apaf-1 and triggers the caspase cascade via caspase-9 and caspase-3, culminating in apoptosis. Doxorubicin contributes to this process by activating the p53 pathway, which amplifies the apoptotic signal. This Figure summarizes the key molecular interactions confirmed in this study through qPCR, ROS assays, and caspase activity analysis. Apaf-1: Apoptotic Protease Activating Factor 1; p53: Tumor Protein p53; ROS: reactive oxygen species
